# microcin C transport system permease protein
KEGG ortholog K13895
Symbol: yejE

## Pathways
ABC transporters (map02010)

## Functional classification
KEGG Orthology (KO) > Brite Hierarchies > Protein families: signaling and cellular processes > Transporters
Transporters > ABC transporters, prokaryotic type > Peptide and nickel transporters > Microcin C transporter

## Genes in model organisms
Escherichia coli K-12 MG1655: yejE
Pseudomonas aeruginosa PAO1: PA1808, PA2060

## Cross-references
COG: COG4239
TC: 3.A.1.5.21 3.A.1.5.24

## References
Novikova M et al. The Escherichia coli Yej transporter is required for the uptake of translation inhibitor microcin C. J Bacteriol 189:8361-5 (2007) doi:10.1128/JB.01028-07
